Relations of Homo sapiens KRTAP10-5 in Comparative Toxicogenomics Database, through Pathway Commons

KRTAP10-5 is affected by (+)-catechin [PMID 24763279]; valproic acid [PMID 29154799].